Organism: Buchnera aphidicola subsp. Schizaphis graminum (strain Sg)

Sub-pathway: sulfite from sulfate
Step 2 of 3: Adenylyl-sulfate kinase, gene cysC (BUsg_407), UniProt Q8K9D4, EC 2.7.1.25
  adenosine 5'-phosphosulfate + ATP = 3'-phosphoadenylyl sulfate + ADP + H(+) [RHEA:24152]
  Function: Catalyzes the synthesis of activated sulfate.

Sub-pathway: hydrogen sulfide from sulfite (NADPH route)
Step 1 of 1: Putative sulfite reductase [NADPH] hemoprotein beta-component, gene cysI (BUsg_412), UniProt P0C0B2, EC 1.8.1.2
  hydrogen sulfide + 3 NADP(+) + 3 H2O = sulfite + 3 NADPH + 4 H(+) [RHEA:13801]
  Cofactors: siroheme, [4Fe-4S] cluster
  Evidence for the pathway: by sequence model
Step 1 of 1: Sulfite reductase [NADPH] flavoprotein alpha-component, gene cysJ (BUsg_413), UniProt Q8K9D3, EC 1.8.1.2
  hydrogen sulfide + 3 NADP(+) + 3 H2O = sulfite + 3 NADPH + 4 H(+) [RHEA:13801]
  Cofactors: FAD, FMN
  Evidence for the pathway: by sequence model

Pathway: hydrogen sulfide biosynthesis (sulfur metabolism) in Buchnera aphidicola subsp. Schizaphis graminum (strain Sg).
